Organism: Homo sapiens

Complexes listed under this subunit:
1. [this subunit] x2, FGF23, KL [PDB; PDB:7ysu]
2. [this subunit] x2 [PDB; PDB:8udv, PDB:2lzl, PDB:9cd7, PDB:8udt, PDB:8udu, PDB:6pnx]

Subunit: FGFR3